Causal activity model. Organism: Homo sapiens.

1. G protein-coupled receptor activity, enabled by OR5V1 [GO_REF:0000024]
   input: GNAS [GO_REF:0000024]
   occurs in: plasma membrane (part of liver) [GO_REF:0000024]
   part of: adenylate cyclase-activating G protein-coupled receptor signaling pathway (part of intracellular glucose homeostasis) [GO_REF:0000024]
   small-molecule activator (+): 12(S)-HEPE(1−)
   directly positively regulates (+) step 2 (GNAS G protein activity) [PMID 37963465]
2. G protein activity, enabled by GNAS [PMID 17110384]
   occurs in: cytoplasmic side of plasma membrane (part of macrophage) [PMID 12135370]
   part of: adenylate cyclase-activating G protein-coupled receptor signaling pathway (part of positive regulation of NLRP3 inflammasome complex assembly) [PMID 39884271]
   directly positively regulates (+) step 3 (ADCY6 adenylate cyclase activity) [PMID 17110384]
3. adenylate cyclase activity, enabled by ADCY6 [PMID 17916776, PMID 23842570]
   output: 3',5'-cyclic AMP [PMID 17916776, PMID 23842570]
   part of: adenylate cyclase-activating G protein-coupled receptor signaling pathway [PMID 17110384]
4. cAMP-dependent protein kinase activity, enabled by cAMP-dependent protein kinase complex [PMID 16705181]
   input: ATF2 [PMID 41570820]
   part of: intracellular glucose homeostasis [PMID 41570820]
   small-molecule activator (+): 3',5'-cyclic AMP
   directly positively regulates (+) step 5 (ATF2 DNA-binding transcription factor activity, RNA polymerase II-specific) [PMID 16705181]
5. DNA-binding transcription factor activity, RNA polymerase II-specific, enabled by ATF2 [PMID 2529117]
   input: CPT1A [GO_REF:0000024]
   occurs in: nucleus [PMID 18397884]
   part of: intracellular glucose homeostasis [GO_REF:0000024]
   indirectly positively regulates (+) step 6 (CPT1A carnitine O-palmitoyltransferase activity) [PMID 2529117]
6. carnitine O-palmitoyltransferase activity, enabled by CPT1A [PMID 11350182]
   part of: fatty acid beta-oxidation (part of intracellular glucose homeostasis) [GO_REF:0000024]

Gene products: ADCY6, ATF2, CPT1A, GNAS, OR5V1

Model: In liver, 12(S)-HEPE activates OR5V1-mediated signaling via G-alpha-s ("stimulatory", activating adenylate cyclase) and regulating glucose homeostasis (Human).